lupanine 17-hydroxylase (cytochrome c)
KEGG ortholog K21676
Symbol: luh
EC: 1.17.2.2

## Functional classification
  KEGG Orthology (KO) > Not Included in Pathway or Brite > Unclassified: metabolism > Enzymes with EC numbers
  Enzymes > 1. Oxidoreductases > 1.17  Acting on CH or CH2 groups > 1.17.2  With a cytochrome as acceptor > 1.17.2.2  lupanine 17-hydroxylase (cytochrome c)

## References
  Hopper DJ and Kaderbhai MA. The quinohaemoprotein lupanine hydroxylase from Pseudomonas putida. Biochim Biophys Acta 1647:110-5 (2003) doi:10.1016/S1570-9639(03)00070-0
